ACTL6B (actin-like 6B)
Signalling relations curated in SPIKE. Organism: Homo sapiens.

- Member of: SWI/SNF (complex)
- Interacts with: COQ9 (Y2H) [PMID 16169070]; SMARCA2 (Y2H) [PMID 12437990, 17145710]